Diphthamide (cpd11953) in ModelSEED biochemistry

formula C14H23R2N6O3+, charge 1, mass 325.0; SMILES *NC(=O)[C@H](Cc1c[nH]c(CC[C@@H](C(N)=O)[N+](C)(C)C)n1)NC(*)=O

Synonyms: 2'-[3-carboxamido-3-(trimethylammonio)propyl]-L-histidine; 2-[(3R)-3-carbamoyl-3-(trimethylammonio)propyl]-L-histidyl; EF-2 diphthamide; Elongation factor 2 diphthamide; Peptide diphthamide; peptide diphthamide; {3-[4-(2-amino-2-carboxy-ethyl)-1H-imidazol-2-YL]-1-carbomyl-propyl}-trimethyl-ammonium

KEGG C02872

Formed in:
- ATP + NH3 + Diphthine <=> ADP + Phosphate + H+ + Diphthamide (rxn06425, EC 6.3.1.14, 6.3.2.22)
- ATP + NH3 + Diphthine <=> PPi + AMP + H+ + Diphthamide (rxn39410)
Consumed in:
- NAD + Diphthamide <=> H+ + Nicotinamide + EF-2 N-(ADP-D-ribosyl)diphthamide (rxn06577, EC 2.4.2.36)
- NAD + 2 Diphthamide <=> Nicotinamide + 2 EF-2 N-(ADP-D-ribosyl)diphthamide (rxn27518, EC 2.4.2.36)